Type: protein
Organism: Homo sapiens

Curated causal relations that act on it:
1. RHOA (Transforming protein RhoA) up-regulates the activity of [this protein].
  Evidence (PMID 22820501; Homo sapiens, MDA-MB-231 cell): We find that the small GTPase Rho regulates R-cadherin adherens junction formation via Dia1 (also known as p140mDia) and profilin-1-mediated signaling pathway. The role played by Rho in regulating R-cadherin is underscored by the fact that constitutively active RhoA(Q63L) induces R-cadherin junction formation in MDA-MB-231 cells. Data presented thus far demonstrated that Rho, Dia1, and profilin-1 were required for R-cadherin junction formation in N480 cells.
2. ERK1/2 (protein family: MAPK3, MAPK1) stabilizes [this protein] by phosphorylation at Thr768 (PVLPFGLtPKKLYKP).
  Evidence (PMID 23325789; Homo sapiens, NCI-H295R cell): [this protein] is phosphorylated in response to dibutyryl cAMP (Bt2cAMP) at Thr-759 via a pathway that requires extracellular signal-related kinase (ERK).We also show that Bt2cAMP promotes the PKA- and ERK-dependent phosphorylation of [this protein] at T759 and that mutation of this site alters the stability of the protein and the rate of cAMP-stimulated mitochondrial movement.
3. PKA (protein family: PRKACA, PRKACG, PRKACB) stabilizes [this protein] by phosphorylation at Thr768 (PVLPFGLtPKKLYKP).
  Evidence (PMID 23325789; Homo sapiens, NCI-H295R cell): [this protein] is phosphorylated in response to dibutyryl cAMP (Bt2cAMP) at Thr-759 via a pathway that requires extracellular signal-related kinase (ERK).We also show that Bt2cAMP promotes the PKA- and ERK-dependent phosphorylation of [this protein] at T759 and that mutation of this site alters the stability of the protein and the rate of cAMP-stimulated mitochondrial movement.
4. CDK1 (Cyclin-dependent kinase 1) down-regulates the activity of [this protein] by phosphorylation.
  Evidence (PMID 30816115; Homo sapiens): In this study, we found that Cdk1 phosphorylated [this protein], which inhibited the interaction between [this protein] and profilin1 (PFN1) during metaphase. Thus, the results suggest that the level of cortical F-actin has to be finely maintained by Cdk1 mediated positive and negative regulation of [this protein].
5. CHEK1 (Serine/threonine-protein kinase Chk1) down-regulates the activity of [this protein] by phosphorylation.
  Evidence (PMID 28697335; Homo sapiens): Chk1 Phosphorylates Drf1 for beta-Trcp-Dependent Degradation. From this we conclude that Chk1 inhibits Drf1, but not the other three limiting factors at the MBT.

Regulated entity: DIAPH1
Identifier: O60610
Protein name: Protein diaphanous homolog 1